# S1PR5
Type: protein
Organism: Homo sapiens
Identifier: Q9H228
Protein name: Sphingosine 1-phosphate receptor 5

Curated causal relations that act on it:
- sphingosine 1-phosphate(1-) (small molecule) up-regulates the activity of S1PR5 by chemical activation.
  Evidence (PMID 31160049; Homo sapiens, HEK-293A cell; Ligand-GPCR dataset): Here we systematically quantified ligand-induced interactions between 148 GPCRs and all 11 unique G alpha subunit C-termini. For each receptor, we probed chimeric G alpha subunit activation via a transforming growth factor-alpha (TGF alpha) shedding response in HEK293 cells lacking endogenous Gq/11- and G12/13- signaling.   We defined positive coupling if any member of the subfamily scored LogRAi ≥ -1 and negative coupling if all of the members scored LogRAi < -1 (Figure 3A-B). ROC analysis gives AUC = 0.78 (Figure S4A) when considering high-confidence known coupling data and suggested a threshold of LogRAi ≥ -1.0 for defining true couplings.   The score associated to this interaction has a LogRAi ≥ -1.0.